S-9-methylthiononylhydroximoyl-L-cysteine (cpd26635) in ModelSEED biochemistry

formula C13H26N2O3S2, charge 0, mass 322.0; SMILES CSCCCCCCCC/C(=N/O)SCC([NH3+])C(=O)[O-]; InChIKey OKZTWSCTVDMBGE-QINSGFPZSA-N

Synonyms: (E)-1-(L-cystein-S-yl)-N-hydroxy-omega-(methylsulfanyl)nonan-1-imine; (Z)-1-(L-cystein-S-yl)-N-hydroxy-omega-(methylsulfanyl)nonan-1-imine

MetaCyc CPDQT-410

Formed in:
- NADPH + O2 + H+ + L-Cysteine + 9-Methylthiononanaldoxime => 2 H2O + NADP + S-9-methylthiononylhydroximoyl-L-cysteine (rxn27040)
- H2O + 9-methylthiononylhydroximoyl-cysteinylglycine <=> Glycine + S-9-methylthiononylhydroximoyl-L-cysteine (rxn47415)
Consumed in:
- H2O + S-9-methylthiononylhydroximoyl-L-cysteine => NH3 + Pyruvate + H+ + 9-methylthiononylhydroximate (rxn27045, EC 4.4.1.-)